Curated chemical-gene interactions, Comparative Toxicogenomics Database
Organism: organism not stated

Effects on cell and tissue processes:
- [the compound binds to Iron] which results in increased positive regulation of reactive oxygen species biosynthetic process (PMID 25920575)
- [[the compound binds to Iron] which results in increased positive regulation of reactive oxygen species biosynthetic process] which results in increased abundance of Hydroxyl Radical (PMID 25920575)

Compound: pirarubicin (MeSH C027260)
